nicotine blue oxidoreductase
Rhea reaction RHEA:34023

Enzyme classification: EC 1.1.1.328, nicotine blue oxidoreductase
Equation: 3,3'-bipyridine-2,2',5,5',6,6'-hexol + NAD(+) = (E)-2,2',5,5'-tetrahydroxy-6H,6'H-(3,3'-bipyridinylidene)-6,6'-dione + NADH + 3 H(+)
Left side:
- 3,3'-bipyridine-2,2',5,5',6,6'-hexol: CHEBI:64999; formula C10H8N2O6, charge 0; SMILES Oc1cc(-c2cc(O)c(O)nc2O)c(O)nc1O
- NAD(+) [NAD(1−)]: CHEBI:57540; formula C21H26N7O14P2, charge -1; SMILES NC(=O)c1ccc[n+]([C@@H]2O[C@H](COP(=O)([O-])OP(=O)([O-])OC[C@H]3O[C@@H](n4cnc5c(N)ncnc54)[C@H](O)[C@@H]3O)[C@@H](O)[C@H]2O)c1
Right side:
- (E)-2,2',5,5'-tetrahydroxy-6H,6'H-(3,3'-bipyridinylidene)-6,6'-dione [nicotine blue(2−)]: CHEBI:64998; formula C10H4N2O6, charge -2; SMILES O=C1N=C([O-])/C(=C2\C=C(O)C(=O)N=C2[O-])C=C1O
- NADH [NADH(2−)]: CHEBI:57945; formula C21H27N7O14P2, charge -2; SMILES NC(=O)C1=CN([C@@H]2O[C@H](COP(=O)([O-])OP(=O)([O-])OC[C@H]3O[C@@H](n4cnc5c(N)ncnc54)[C@H](O)[C@@H]3O)[C@@H](O)[C@H]2O)C=CC1
- 3 x H(+) [hydron]: CHEBI:15378; formula H, charge 1; SMILES [H+]
Reaction SMILES (left to right): OC1=CC(C2=C(O)N=C(O)C(O)=C2)=C(O)N=C1O.NC(=O)C1=CC=C[N+]([C@@H]2O[C@H](COP(=O)([O-])OP(=O)([O-])OC[C@H]3O[C@@H](N4C=NC5=C4N=CN=C5N)[C@H](O)[C@@H]3O)[C@@H](O)[C@H]2O)=C1>>O=C1N=C([O-])/C(=C2\C=C(O)C(=O)N=C2[O-])C=C1O.NC(=O)C1=CN([C@@H]2O[C@H](COP(=O)([O-])OP(=O)([O-])OC[C@H]3O[C@@H](N4C=NC5=C4N=CN=C5N)[C@H](O)[C@@H]3O)[C@@H](O)[C@H]2O)C=CC1.[H+].[H+].[H+]
Status: approved, chemically balanced.
Cross-references: MetaCyc RXN-13069; KEGG R10131

Enzymes curated in Swiss-Prot (1 proteins, 1 organisms):
- Paenarthrobacter nicotinovorans (Arthrobacter nicotinovorans): nboR, Nicotine blue oxidoreductase (Q93NF6; experimental; PMID:17293530)

Literature: PMID:17293530
